VWFA and cache domain-containing protein 1
KEGG ortholog K28855
Symbol: CACHD1

[Genes in model organisms]
* Homo sapiens (human): CACHD1
* Drosophila melanogaster (fruit fly): CG16868
